# abhydrolase domain-containing protein 2
KEGG ortholog K13697
Symbol: ABHD2

Functional classification
* KEGG Orthology (KO) > Brite Hierarchies > Protein families: signaling and cellular processes > Cilium and associated proteins
* Cilium and associated proteins > Motile cilia and associated proteins > Sperm associated proteins

Genes in model organisms
* Homo sapiens (human): ABHD2
* Mus musculus (house mouse): Abhd2
* Drosophila melanogaster (fruit fly): Hydr2
* Rattus norvegicus (rat): Abhd2
* Danio rerio (zebrafish): abhd2a, abhd2b

References
* Miyata K et al. Increase of smooth muscle cell migration and of intimal hyperplasia in mice lacking the alpha/beta hydrolase domain containing 2 gene. Biochem Biophys Res Commun 329:296-304 (2005) doi:10.1016/j.bbrc.2005.01.127
